# GTF2I
Organism: Homo sapiens
Identifier: P78347
Protein name: General transcription factor II-I

Regulation collected from pathway and interaction resources:
- BTK (Tyrosine-protein kinase BTK) activates GTF2I [BioGRID, HINT, HPRD, HPRD-phos, IntAct, NetPath, PhosphoNetworks, PhosphoPoint, PhosphoSite, RLIMS-P, SIGNOR, SPIKE, Wang, dbPTM, iPTMnet, phosphoELM; PMID 10373551, 15096481, 11373296, 14623887, 19214191, 9012831, 11313464, 11934902, 20068231, 9837922, 17145710, 9020138, 16738337]
- SRC (Proto-oncogene tyrosine-protein kinase Src) activates GTF2I [BEL-Large-Corpus, HPRD, HPRD-phos, NetworKIN, PhosphoPoint, PhosphoSite, SIGNOR, Sparser, iPTMnet, phosphoELM; PMID 11313464, 11373296, 11934902, 9012831, 9837922, 17570479, 15664986, 16314517, 16738337, 20568114, 15212693, 22037610]
- JAK2 (Tyrosine-protein kinase JAK2) activates GTF2I [HPRD, HPRD-phos, PhosphoPoint, PhosphoSite, RLIMS-P, SIGNOR, Wang, iPTMnet, phosphoELM; PMID 11313464, 11373296, 11934902, 9012831, 9837922]
- PRKG1 (cGMP-dependent protein kinase 1) activates GTF2I [HPRD, HPRD-phos, KEGG, PhosphoPoint, PhosphoSite, SIGNOR, iPTMnet; PMID 12082086, 19651622, 20068231, 16055503]
- CREB1 (Cyclic AMP-responsive element-binding protein 1) activates GTF2I [SPIKE; PMID 20864035]
- MAPK1 (Mitogen-activated protein kinase 1) activates GTF2I [HPRD, PhosphoSite, SIGNOR, iPTMnet; PMID 10648599]
- MAPK3 (Mitogen-activated protein kinase 3) activates GTF2I [HPRD, PhosphoPoint, PhosphoSite, SIGNOR, iPTMnet; PMID 10648599]
- Signalling regulators without a cited paper, each acts on GTF2I: CDK2 [HPRD, PhosphoSite, iPTMnet, phosphoELM]; EPHB2 [PhosphoPoint]
- Signalling regulators without a cited paper, each activates GTF2I: FRK [PhosphoNetworks, Wang]
- AR (Androgen receptor) regulates transcription of GTF2I [HTRIdb; PMID 20610535]
- HDAC3 (Histone deacetylase 3) induces transcription of GTF2I [TRRUST; PMID 21549311]
- Phosphorylation at Tyr248 by SRC [HPRD, KEA, PhosphoSite, SIGNOR, Sparser, phosphoELM; PMID 11313464, 11373296, 11934902, 9012831, 9837922, 20568114, 22037610]; BTK [HPRD, KEA, PhosphoSite, RLIMS-P, SIGNOR, dbPTM, phosphoELM; PMID 11313464, 11373296, 11934902, 9012831, 9837922, 16738337]; JAK2 [HPRD, KEA, PhosphoSite, RLIMS-P, SIGNOR, phosphoELM; PMID 11313464, 11373296, 11934902, 9012831, 9837922]
- Phosphorylation at Tyr249 by SRC [PhosphoSite]
- Phosphorylation at Tyr298 by SRC [KEA; PMID 11934902, 9837922]
- Phosphorylation at Tyr318 by SRC [BEL-Large-Corpus, KEA; PMID 11934902, 17570479, 9837922, 15212693]
- Phosphorylation at Tyr357 by BTK [HPRD, KEA, PhosphoSite; PMID 11373296]
- Phosphorylation at Ser371 by PRKG1 [HPRD, KEA, PhosphoSite; PMID 12082086]
- Phosphorylation at Tyr377 by BTK [HPRD, KEA; PMID 11373296]
- Phosphorylation at Tyr378 by BTK [HPRD, KEA; PMID 11373296]
- Phosphorylation at Ser391 by PRKG1 [HPRD, KEA; PMID 12082086]
- Phosphorylation at Ser392 by PRKG1 [HPRD, KEA; PMID 12082086]
- Phosphorylation at Tyr398 by BTK [HPRD, KEA, PhosphoSite, RLIMS-P, SIGNOR, dbPTM, phosphoELM; PMID 11373296]
- Phosphorylation at Ser412 by PRKG1 [HPRD, KEA, PhosphoSite, SIGNOR; PMID 12082086]
- Phosphorylation at Tyr462 by BTK [HPRD, KEA, PhosphoSite; PMID 11373296, 20068231]
- Phosphorylation at Tyr482 by BTK [HPRD, KEA; PMID 11373296, 20068231]
- Phosphorylation at Tyr483 by BTK [HPRD, KEA; PMID 11373296, 20068231]
- Phosphorylation at Tyr503 by BTK [HPRD, KEA, PhosphoSite, SIGNOR, dbPTM, phosphoELM; PMID 11373296, 20068231]
- Phosphorylation at Thr556 by CDK2 [HPRD, PhosphoSite, phosphoELM]
- Phosphorylation at Thr558 by CDK2 [HPRD, PhosphoSite, phosphoELM]
- Phosphorylation at Tyr611 by SRC [KEA, PhosphoSite; PMID 11934902]
- Phosphorylation at Ser627 by MAPK3 [PhosphoSite]; MAPK1 [PhosphoSite]
- Phosphorylation at Tyr631 by SRC [KEA; PMID 11934902]
- Phosphorylation at Tyr632 by SRC [KEA; PMID 11934902]
- Phosphorylation at Ser633 by MAPK3 [PhosphoSite]; MAPK1 [PhosphoSite]
- Phosphorylation at Tyr652 by SRC [HPRD, KEA, PhosphoSite, SIGNOR; PMID 11934902]
- Phosphorylation at Ser668 by MAPK3 [HPRD, PhosphoSite, SIGNOR; PMID 10648599]; MAPK1 [HPRD, PhosphoSite, SIGNOR; PMID 10648599]
- Phosphorylation at Ser674 by MAPK3 [HPRD, PhosphoSite, SIGNOR; PMID 10648599]; MAPK1 [HPRD, PhosphoSite, SIGNOR; PMID 10648599]
- Phosphorylation at Ser743 by PRKG1 [HPRD, KEA, PhosphoSite; PMID 12082086, 19651622, 20068231]
- Phosphorylation at Ser763 by PRKG1 [HPRD, KEA; PMID 12082086, 19651622, 20068231]
- Phosphorylation at Ser764 by PRKG1 [HPRD, KEA; PMID 12082086, 19651622, 20068231]
- Phosphorylation at Ser784 by PRKG1 [HPRD, KEA, PhosphoSite, SIGNOR; PMID 12082086, 19651622, 20068231]
- Binding partners, no direction known: AP2B1 [HuRI, IntAct; PMID 24722188, 32296183]; DPY30 [HuRI, IntAct; PMID 24722188, 32296183]; HDAC3 [DIP, HINT, HPRD; PMID 12393887, 21549311, 12239342]; NFKB2 [CancerCellMap, HPRD, NetPath, SPIKE, Wang; PMID 14743216, 17145710]; SRF [BioGRID, HPRD, InnateDB; PMID 9334314, 9584171, 12082086]; STAT3 [HPRD, InnateDB; PMID 9584171]

Intercellular roles and location: intracellular
NetPath pathways: B cell receptor (BCR); Tumor necrosis factor (TNF) alpha